MNXR148968: 19-hydroxytestosterone,NADPH---hemoprotein reductase:oxygen 19-oxidoreductase

Reaction: 19-hydroxytestosterone + [Reduced NADPH---hemoprotein reductase] + O2 = 19-oxotestosterone + [Oxidized NADPH---hemoprotein reductase] + 2 H2O
Not balanced or not checked.
Compounds:
- 19-hydroxytestosterone (MNXM1104220; chebi:798), C19H28O3, charge 0, SMILES C[C@]12CC[C@H]3[C@@H](CCC4=CC(=O)CC[C@@]43CO)[C@@H]1CC[C@@H]2O
- [Reduced NADPH---hemoprotein reductase] (MNXM728239; keggC:C03024)
- O2 (MNXM735438; chebi:15379), O2, charge 0, SMILES O=O
- 19-oxotestosterone (MNXM3143; chebi:75308), C19H26O3, charge 0, SMILES C[C@]12CC[C@H]3[C@@H](CCC4=CC(=O)CC[C@@]43C=O)[C@@H]1CC[C@@H]2O
- [Oxidized NADPH---hemoprotein reductase] (MNXM729103; keggC:C03161)
- H2O (WATER; mnx:WATER), H2O, charge 0, SMILES [H]O[H]
EC numbers: 1.14.14.14 (aromatase)

The same reaction in each source database:
- KEGG R04761 (19-hydroxytestosterone,NADPH---hemoprotein reductase:oxygen 19-oxidoreductase): 19-Hydroxytestosterone + [Reduced NADPH---hemoprotein reductase] + Oxygen <=> 19-Oxotestosterone + [Oxidized NADPH---hemoprotein reductase] + 2 H2O
